A KEGG ortholog group

Name of this ortholog: uncharacterized protein
KEGG ortholog K09732
